Sensor histidine kinase DpiB (dpiB, b0619, UniProt P77510); also called Sensor histidine kinase CitA

Organism: Escherichia coli K-12 MG1655
EC: 2.7.13.3
Location: Cell inner membrane; Multi-pass membrane protein
General function: Signal transduction mechanisms
Specific function: Member of the two-component regulatory system DpiA/DpiB, which is essential for expression of citrate-specific fermentation genes and genes involved in plasmid inheritance. Could be involved in response to both the presence of citrate and external redox conditions. Functions as a sensor kinase that phosphorylates DpiA in the presence of citrate

Metabolites:
Adenosine triphosphate; ADP

Gene Ontology:
Function: adenyl nucleotide binding; adenyl ribonucleotide binding; ATP binding; binding; catalytic activity; kinase activity; molecular transducer activity; nucleoside binding; protein histidine kinase activity; protein kinase activity; purine nucleoside binding; signal transducer activity; transferase activity; transferase activity, transferring phosphorus-containing groups; two-component sensor activity
Process: biological regulation; cellular metabolic process; metabolic process; peptidyl-histidine phosphorylation; phosphate metabolic process; phosphorus metabolic process; phosphorylation; protein amino acid phosphorylation; regulation of biological process; regulation of cellular process; regulation of gene expression; regulation of macromolecule metabolic process; regulation of metabolic process; regulation of transcription; regulation of transcription, DNA-dependent; signal transduction; signal transmission; signaling process; two-component signal transduction system (phosphorelay)

References:
PMID 9278503, PMID 15919996, PMID 16738553, PMID 9701802, PMID 11889485, PMID 8905232, PMID 19202292